beta-Alanyl-L-arginine (cpd03167) in ModelSEED biochemistry

formula C9H20N5O3, charge 1, mass 246.0; SMILES NC(=[NH2+])NCCC[C@H](NC(=O)CC[NH3+])C(=O)[O-]; InChIKey DLRGFJGVZXSSTP-LURJTMIESA-O

Synonyms: (2S)-5-{[amino(iminio)methyl]amino}-2-(3-azaniumylpropanamido)pentanoate; beta-alanyl-L-Arg(1+); beta-alanyl-L-arginine(1+); betaAla-Arg(1+)

KEGG C05340; ChEBI 143157

Formed in:
- ATP + L-Arginine + beta-Alanine <=> PPi + AMP + H+ + beta-Alanyl-L-arginine (rxn00661, EC 6.3.2.11)
- ATP + L-Arginine + beta-Alanine <=> ADP + Phosphate + H+ + beta-Alanyl-L-arginine (rxn39276)
Consumed in:
- H2O + beta-Alanyl-L-arginine <=> L-Arginine + beta-Alanine (rxn02766, EC 3.4.13.4)
- H2O + beta-Alanyl-L-arginine <=> beta-Alanine + D-Arginine (rxn15437, EC 3.4.13.4)
- H2O + beta-Alanyl-L-arginine <=> beta-Alanine + Amino acid(Arg-) (rxn39435)